Organism: Homo sapiens
Source: miRTarBase
Content: experimentally tested microRNA to target interactions; genes are those of the organism named

Weak evidence from HITS-CLIP, PMID 19536157 (9):
- ZBTB8A (zinc finger and BTB domain containing 8A)
- DLGAP3 (DLG associated protein 3)
- ENTHD1 (ENTH domain containing 1)
- TXNDC12 (thioredoxin domain containing 12)
- JMJD4 (jumonji domain containing 4)
- CDH5 (cadherin 5)
- MRO (maestro)
- SPTLC3 (serine palmitoyltransferase long chain base subunit 3)
- WDR82P1 (WD repeat domain 82 pseudogene 1)

Weak evidence from HITS-CLIP, PMID 23313552 (4):
- APOL1 (apolipoprotein L1)
- CTPS1 (CTP synthase 1)
- TMEM127 (transmembrane protein 127)
- ZNF267 (zinc finger protein 267)

Weak evidence from HITS-CLIP, PMID 23824327 (103):
ACSL6 AFG2A AKR1D1 APCDD1 APTX ARFIP2 ARL10 BCL11B CABP4 CCS CDC14B CDNF CNBP COMMD9 CRCP CYP20A1 DCAF7 DFFA DIP2A DSG3 ERAP2 ERGIC1 ETS1 FAM180B FANCA
FEM1A GGPS1 GINM1 GRK3 GSR HCFC2 HEYL ICA1L IDE INO80 KCNJ6 KIF1C LDLR LRAT LRRC27 MCM4 MRPL17 MRPL36 MSANTD4 MYO1F MYOZ2 NAGK NQO2 NYAP2 OXA1L
PDGFRA PTAFR RAB27A RND2 RNF14 RNF19B RNF41 RPL34 RRP36 SACK1D SCRG1 SEMA3E SERPINA4 SF3B1 SGPP2 SIK2 SLC1A5 SLC25A33 SLC43A2 SMG1 SMYD4 SPOP STRN3 STXBP2 SVOP
SYNPO2L TAB1 TAF1B TAS2R5 TIMM29 TIMM8A TPCN2 TPGS1 TRIM72 TSPAN14 TUBD1 UEVLD VEZT VHL VSIG2 VSTM4 WWC1 XKR4 YIPF5 ZFP82 ZNF419 ZNF485 ZNF554 ZNF652 ZNF682
ZNF8 ZNF841 ZSCAN2

Weak evidence from HITS-CLIP, PMID 24906430 (4):
- BTN3A2 (butyrophilin subfamily 3 member A2)
- CRISPLD2 (cysteine rich secretory protein LCCL domain containing 2)
- LIMS1 (LIM zinc finger domain containing 1)
- PHLDA3 (pleckstrin homology like domain family A member 3)

Weak evidence from HITS-CLIP, PMID 27418678 (6):
SGO1, GEMIN6, CCDC69, HAUS3, ZNF556, YY1

Weak evidence from HITS-CLIP, PMID 28735896 (1):
PFAS

Weak evidence from PAR-CLIP, PMID 20371350 (3):
- ERCC8 (ERCC excision repair 8, CSA ubiquitin ligase complex subunit)
- MACC1 (MET transcriptional regulator MACC1)
- MSL2 (MSL complex subunit 2)

Weak evidence from PAR-CLIP, PMID 21572407 (5):
- CNKSR3 (CNKSR family member 3)
- TXLNG (taxilin gamma)
- ARL8A (ARF like GTPase 8A)
- MED12L (mediator complex subunit 12L)
- DNAJC28 (DnaJ heat shock protein family (Hsp40) member C28)

Weak evidence from PAR-CLIP, PMID 22012620 (7):
ARHGEF17, EXOC8, HIC2, ITPRIP, N4BP1, PPIC, SEC14L3

Weak evidence from PAR-CLIP, PMID 22100165 (3):
- NRAS (NRAS proto-oncogene, GTPase)
- MAPT (microtubule associated protein tau)
- ARSL (arylsulfatase L)

Weak evidence from PAR-CLIP, PMID 22291592 (1):
PRKD3

Weak evidence from PAR-CLIP, PMID 23446348 (3):
ADRM1, PLK1, ZNF180

Weak evidence from PAR-CLIP, PMID 23592263 (3):
- MPDU1 (mannose-P-dolichol utilization defect 1)
- MATR3 (matrin 3)
- BCAN (brevican)

Weak evidence from PAR-CLIP, PMID 26701625 (2):
CXCL14, DENND6A

Weak evidence from PAR-CLIP, PMID 27292025 (4):
CKS1B, DNMT3A, ERCC6L2, PCGF3

microRNA: hsa-miR-2276-3p
